Propargite: biotransformation pathway (enviPath, EAWAG-SOIL)

The aerobic soil degradation of 14C-phenyl-propargite was investigated in five soils (silt loam, pH 5.7; loamy sand, pH 6.0; sandy loam, pH 6.6; sandy clay loam, pH 6.9; silty clay loam, 7.6) using compounds radiolabelled in the phenyl ring. In all five soils (three from the EU and two from the US), total mineralization to CO2 and incorporation to bound residues were the major routes of degradation (22-42% and 24-38% at 90-100 days, respectively). Bound residues (max 37.6% at 120 DAT) were found to be mostly associated with the humic acid and humin fractions. Propargite was metabolised via initial hydrolysis of the propynyl sulphite side chain to form TBPC. In four soils levels of TBPC were <2%, but in one soil it reached 10.4% at 22-30 days and then degraded. Additional information from the dark control of the photolysis study was obtained: TBPC reached up to 15.6% after 15 days. TBPC-sulphate was found in one soil at levels >5% (6-8%) at three consecutive time points, while PTBP was identified in one soil at <0.5%. A number of unknown peaks were quantified in various soils, in one soil one of these reached >5%. A further study on the rate of degradation of the TBPC metabolite additionally identified TBPC-sulphate and TBPC acid as intermediates in the degradation of this compound. - RMS comments: Regarding the mineralization and the formation of bound residues, the results obtained only enable to conclude degradation pathway for the phenyl part of the molecule. As the phenyl-propargite is well mineralised, it indicates that potential degradation products including the cyclohexyl ring may be formed. Therefore, the original RMS (France required studies of route of degradation to be conducted with 14C-cyclohexyl-propargite. However, the first steps of degradation of propargite in soil is mainly via formation of TBPC. TBPC itself does not degrade to PTBP in soil under aerobic or anaerobic conditions. An evaluation of the metabolic pathway revealed that a 14C-label in the cyclic hexyl-ring of propargite would only provide additional information on the potential metabolite 1,2-cyclohexanediol, as the first steps of degradation of propargite in soil is mainly via formation of TBPC as presented overleaf.: The soil degradation of TBPC shows clearly that the cleavage of the either bond did not occur. Bound residues and CO2, TBPC sulphate and TBPC acid were observed as metabolites and no significant formation of PTBP was detected. Therefore, the small amounts of PTBP detected are formed directly only during the extraction and work up procedure probably by catalysed hydrolysis of the parent compound. Therefore, as worst case cyclohexanediol would have been formed at maximum the same amount as PTBP. The non-formation of PTBP from TBPC (by microbial degradation or photolysis) confirms that the degradation of TBPC is firstly and mainly initiated by the opening of the cyclohexanol ring. Furthermore, an extensive literature research revealed that 1,2-cyclohexanediol is completely biodegradable, with a conservative first-order DT50 of 0.71 days.